3alpha,7alpha,12alpha-Trihydroxycoprostane (cpd03237) in ModelSEED biochemistry

formula C27H48O3, charge 0, mass 420.0; SMILES CC(C)CCC[C@@H](C)[C@H]1CC[C@H]2[C@@H]3[C@H](O)C[C@@H]4C[C@H](O)CC[C@]4(C)[C@H]3C[C@H](O)[C@]12C; InChIKey RIVQQZVHIVNQFH-XJZYBRFWSA-N

Synonyms: 3alpha,7alpha,12alpha-Trihydroxy-5beta-cholestane; 3alpha,7alpha,12alpha-trihydroxy-5beta-cholestane; 5beta-Cholestane-3alpha,7alpha,12alpha-triol; 5beta-cholestane-3alpha,7alpha,12alpha-triol

KEGG C05454; MetaCyc 5-BETA-CHOLESTANE-3-ALPHA7-ALPHA12-ALP; ChEBI 16496; BiGG xoltriol

Formed in:
- NADPH + O2 + H+ + 5beta-Cholestane-3alpha,7alpha-diol => H2O + NADP + 3alpha,7alpha,12alpha-Trihydroxycoprostane (rxn04983, EC 1.14.13.96)
- O2 + H+ + 5beta-Cholestane-3alpha,7alpha-diol + NADH-P-OR-NOP <=> H2O + 3alpha,7alpha,12alpha-Trihydroxycoprostane + NAD-P-OR-NOP (rxn17112, EC 1.14.13.96)
- H+ + 7alpha,12alpha-Dihydroxy-5beta-cholestan-3-one + NADH-P-OR-NOP <=> 3alpha,7alpha,12alpha-Trihydroxycoprostane + NAD-P-OR-NOP (rxn25841, EC 1.1.1.213)
- NADH + O2 + H+ + 5beta-Cholestane-3alpha,7alpha-diol => H2O + NAD + 3alpha,7alpha,12alpha-Trihydroxycoprostane (rxn35628, EC 1.14.13.96)
- O2 + 5beta-Cholestane-3alpha,7alpha-diol + Reduced flavin <=> H2O + H+ + 3alpha,7alpha,12alpha-Trihydroxycoprostane + Flavin (rxn47623, EC 1.14.14.139)
- O2 + 5beta-Cholestane-3alpha,7alpha-diol + reduced [NADPH--hemoprotein reductase] <=> H2O + H+ + 3alpha,7alpha,12alpha-Trihydroxycoprostane + oxidized [NADPH--hemoprotein reductase] (rxn48972)
Consumed in:
- NADPH + O2 + H+ + 3alpha,7alpha,12alpha-Trihydroxycoprostane => H2O + NADP + 5beta-Cholestane-3alpha,7alpha,12alpha,26-tetrol (rxn03284, EC 1.14.13.15)
- NAD + 3alpha,7alpha,12alpha-Trihydroxycoprostane <=> NADH + H+ + 7alpha,12alpha-Dihydroxy-5beta-cholestan-3-one (rxn03295, EC 1.1.1.213, 1.1.1.50)
- NADP + 3alpha,7alpha,12alpha-Trihydroxycoprostane <=> NADPH + H+ + 7alpha,12alpha-Dihydroxy-5beta-cholestan-3-one (rxn03296, EC 1.1.1.213, 1.1.1.50)
- O2 + 2 H+ + 3alpha,7alpha,12alpha-Trihydroxycoprostane + 2 Reduced-adrenal-ferredoxins <=> H2O + 5beta-Cholestane-3alpha,7alpha,12alpha,26-tetrol + 2 Oxidized-adrenal-ferredoxins (rxn41767)
- 3 O2 + 5 H+ + 3alpha,7alpha,12alpha-Trihydroxycoprostane + 6 Reduced-adrenal-ferredoxins <=> 4 H2O + 3alpha,7alpha,12alpha-Trihydroxy-5beta-cholestanate + 6 Oxidized-adrenal-ferredoxins (rxn43495)
- O2 + 2 H+ + 3alpha,7alpha,12alpha-Trihydroxycoprostane + 2 Reduced adrenodoxin <=> H2O + 5beta-Cholestane-3alpha,7alpha,12alpha,26-tetrol + 2 Oxidized adrenodoxin (rxn48902)
- 3 O2 + 5 H+ + 3alpha,7alpha,12alpha-Trihydroxycoprostane + 6 Reduced adrenodoxin <=> 4 H2O + 3alpha,7alpha,12alpha-Trihydroxy-5beta-cholestanate + 6 Oxidized adrenodoxin (rxn50292)
- O2 + 3alpha,7alpha,12alpha-Trihydroxycoprostane + reduced [NADPH--hemoprotein reductase] <=> H2O + H+ + 5beta-cholestane-3alpha,7alpha,12alpha,25-tetrol + oxidized [NADPH--hemoprotein reductase] (rxn56305)